A schematic model showing the effects of duodenal ghrelin on hepatic glucose fluxes and insulin signals
Gut ghrelin regulates hepatic glucose production and insulin signaling via a gut-brain-liver pathway. Yao Lin, et al. Cell Commun Signal. 2019;17:8. PMC6347823, F7

A schematic model showing the effects of duodenal ghrelin on hepatic glucose fluxes and insulin signals. Ghrelin binds to its receptor, GHS-R1a, on the duodenum and inhibits mucosal AMPK. This signal is delivered to the NTS by vagus afferent nerve and activates the neurons in hindbrain region and NMDA receptors. Finally, the signal is relayed from the NTS to the liver via the efferent branch of the vagal nerve to increase HGP and inhibit insulin signal

Text mining of the figure suggests these Homo sapiens genes: NTS, INSR, CCK
